NOS1 (Homo sapiens): relations recorded in Comparative Toxicogenomics Database
This database curates links between chemicals and genes. Its gene-to-gene pairs are inferred by rule, often only because both genes are linked to the same chemical, so the cited papers may not show a direct effect.

NOS1 catalyses a step that precedes the step catalysed by AGT [PMID 10206825, 10956627, 17098364, 17666345, 25766886]; IFNG [PMID 10206825, 10956627, 17098364, 25766886, 28242320, 34352350]; INS [PMID 10206825, 10956627, 17098364, 20960276, 25766886, 26364587]; NOS3 [PMID 10206825, 10956627, 17098364, 20562903, 25766886]; TNF [PMID 10206825, 10956627, 17098364, 25766886, 32613688].
NOS1 changes the state of ALB [PMID 20348042]; BID [PMID 10206825, 10956627, 15126337, 17098364, 25766886]; CASP3 [PMID 10206825, 10222263, 10956627, 15126337, 17098364, 25766886]; CASP7 [PMID 10206825, 10222263, 10956627, 17098364, 25766886]; CCL5 [PMID 10206825, 10956627, 13678430, 17098364, 25766886]; CXCL10 [PMID 10206825, 10956627, 13678430, 17098364, 25766886]; CYCS [PMID 10206825, 10222263, 10356289, 10358093, 10956627, 17098364 and 1 more]; GUCY1A1 [PMID 7526779, 8782602, 9173876, 10206825, 10956627, 11463332 and 7 more]; GUCY1B1 [PMID 7526779, 8782602, 9173876, 10206825, 10956627, 11463332 and 7 more]; HPRT1 [PMID 10206825, 10956627, 17098364, 22303861, 25766886, 28454271]; IDO1 [PMID 10206825, 10956627, 16834326, 17098364, 25766886]; IFNG [PMID 10206825, 10956627, 13678430, 17098364, 25766886]; IL10 [PMID 10206825, 10956627, 13678430, 17098364, 25766886]; IL5 [PMID 10206825, 10956627, 13678430, 17098364, 25766886]; MT1A [PMID 10206825, 10548558, 10956627, 17098364, 25766886]; PARP1 [PMID 10206825, 10811113, 10956627, 15126337, 16024610, 17098364 and 1 more]; PTK2 [PMID 9388267, 9706149, 9755104, 10206825, 10811113, 10828028 and 8 more]; TK1 [PMID 10206825, 10956627, 17098364, 22303861, 25766886, 28454271]; TNF [PMID 10206825, 10956627, 13678430, 17098364, 25766886].
NOS1 controls production of nitric oxide [PMID 7526779, 8782602, 8879752, 9173876, 10206825, 10956627 and 8 more].
NOS1 has its expression controlled by NOG [PMID 27188386]; TP53 [PMID 19846903].
NOS1 has its state changed by CALR.
NOS1 is affected by 2-palmitoylglycerol [PMID 37199045]; 7,8-diacetoxy-4-methylcoumarin [PMID 24103856]; 8'-apo-beta,psi-caroten-8'-al [PMID 17034753]; Aflatoxin B2 alpha [PMID 30157460]; Aroclor 1254 [PMID 16791854]; CGP 52608 [PMID 28238834]; Copper [PMID 16962711]; Glucose [PMID 17855661]; L-BMAA [PMID 22885173]; N(alpha)-methyl-L-tryptophan [PMID 31054353]; Resveratrol [PMID 14990356, 19846903]; Silver [PMID 27593553]; benzo[a]pyrene [PMID 27901495]; beta-carotene [PMID 17034753]; betulinic acid [PMID 30482226]; bis(2-ethylhexyl) phthalate [PMID 31163220]; bisphenol A [PMID 26060449, 28505145, 30953815, 31601247, 32629208, 36336871 and 1 more]; bortezomib [PMID 30482226]; cantharidin [PMID 32726682]; capsaicin [PMID 7477891, 10880996, 11576744, 19846903]; chlorpyrifos [PMID 32526215]; cypermethrin [PMID 36063984]; disodium selenite [PMID 21215776]; dorsomorphin [PMID 27188386]; entinostat [PMID 26272509, 27188386].
NOS1 is affected by ethylene glycol bis(2-aminoethyl)tetraacetic acid [PMID 16791854]; ethylparaben [PMID 37690743]; fulvestrant [PMID 31601247]; hexachlorobenzene [PMID 32526215]; hydrogen peroxide [PMID 14607919]; ibuprofen [PMID 17070997]; lead(II) chloride [PMID 25410796]; lipopolysaccharide [PMID 17855475]; lycopene [PMID 16886892]; nickel atom [PMID 25583101]; nitroprusside [PMID 17855661]; oxidopamine [PMID 17855475]; palytoxin [PMID 23142474]; pesticide [PMID 28396702]; phenylmercury acetate [PMID 26272509, 27188386]; propanal [PMID 26079696]; rofecoxib [PMID 17070997]; selenic acid [PMID 21215776]; selenomethionine [PMID 21215776]; silicon dioxide [PMID 23806026, 25895662]; sodium arsenite [PMID 28589171, 29301061, 29361514, 34032870]; testosterone [PMID 21843929].
NOS1 is in a complex with RORA.